MNXR163488: (ribonucleotide)n-2',3'-cyclic phosphate 3'-nucleotidohydrolase

Reaction: RNA terminal-2',3'-cyclic-phosphate + H2O = RNA 2'-terminal-phosphate
Mass and charge balanced.
Compounds:
- RNA terminal-2',3'-cyclic-phosphate (MNXM741546; keggC:C04312), C15H24O18P3*3, charge 0, SMILES [*][C@@H]1O[C@H](CO)[C@@H](OP(=O)(O)OC[C@H]2O[C@@H]([*])[C@H](O)[C@@H]2OP(=O)(O)OC[C@H]2O[C@@H]([*])[C@@H]3OP(=O)(O)O[C@@H]32)[C@H]1O
- H2O (WATER; mnx:WATER), H2O, charge 0, SMILES [H]O[H]
- RNA 2'-terminal-phosphate (MNXM742030; keggC:C21652), C15H26O19P3*3, charge 0, SMILES [*][C@@H]1O[C@H](CO)[C@@H](OP(=O)(O)OC[C@H]2O[C@@H]([*])[C@H](O)[C@@H]2OP(=O)(O)OC[C@H]2O[C@@H]([*])[C@H](OP(=O)(O)O)[C@@H]2O)[C@H]1O
EC numbers: 3.1.4.58 (RNA 2',3'-cyclic 3'-phosphodiesterase)

The same reaction in each source database:
- KEGG R11786 ((ribonucleotide)n-2',3'-cyclic phosphate 3'-nucleotidohydrolase): RNA terminal-2',3'-cyclic-phosphate + H2O <=> RNA 2'-terminal-phosphate
